Pathway figure: RAGE structure and signaling pathway
Paper: The Immune Tolerance Role of the HMGB1-RAGE Axis. Haruki Watanabe, et al. Cells. 2021 Mar;10(3):564. PMC8001022, F2
Automatic matches of the figure's words to Homo sapiens gene names (unchecked): HMGB1, C2, DIAPH1, TIRAP, MYD88, TLR7, TLR9

Caption: RAGE structure and signaling pathway. The receptor for advanced glycation endproducts (RAGE) has three extracellular immunoglobulin-like domains (V, C1, and C2), a single transmembrane helix, and a C-terminal short domain, and exists in lipid rafts. Soluble RAGE (sRAGE) is created by alternative splicing or cleaved by protease and functions as a decoy receptor. When binding with high mobility group box 1 (HMGB1) and nucleic acid, RAGE internalizes into the cytosol and interacts with Toll-like receptors (TLRs). RAGE transduces down-stream signaling upon binding with ligands and adaptor proteins, including diaphanous homolog 1 (Diaph1), toll-interleukin 1 receptor domain-containing adaptor protein (TIRAP), and myeloid differentiation primary response 88 (MyD88), resulting in type 1 interferon and pro-inflammatory cytokines production.
